Pathway figure: MTOR signaling pathway and the possibility of curcumin's pharmacological action on the pathway in the treatment of SCI
Paper: “mTOR Signaling Pathway”: A Potential Target of Curcumin in the Treatment of Spinal Cord Injury. Jingquan Lin, et al. Biomed Res Int. 2017;2017:1634801. PMC5485291, F2
Possible Homo sapiens genes, matched automatically to the figure's text: PTEN, MTOR, TSC2, RICTOR, MLST8, RHEB, EIF4E, ATG13

Caption: The mTOR signaling pathway and the possibility of curcumin's pharmacological action on the pathway in the treatment of SCI.
